coenzyme ferredoxin 420-4 (cpd15869) in ModelSEED biochemistry

formula C39H44N7O24P, charge -6, mass 1025.0

BiGG f420_4

Formed in:
- L-Glutamate + GTP + coenzyme ferredoxin 420-3 <=> Phosphate + GDP + H+ + coenzyme ferredoxin 420-4 (rxn10528)
Consumed in:
- L-Glutamate + GTP + coenzyme ferredoxin 420-4 <=> Phosphate + GDP + H+ + coenzyme ferredoxin 420-5 (rxn10529)